MNXR132159: reaction in the MetaNetX namespace

Reaction: GDP + H(+) + beta-D-mannose = GDP-alpha-D-mannose + H2O
Mass and charge balanced.
EC numbers: 3.6.1

The same reaction in each source database:
- SABIO-RK 13590: H2O + GDP-alpha-D-mannose = GDP + beta-D-Mannose
